# Elf5 (E74-like factor 5)

Organism: Mus musculus
Source: TRRUST v2
Content: regulatory links found by sentence-based text mining and checked by hand

Repressed targets (1):
- Ccnd2 (cyclin D2): PMID 20831799

Targets, direction not stated (1):
- Stat5a (signal transducer and activator of transcription 5A): PMID 19269284
